UDP-N-acetyl-alpha-D-glucosamine biosynthesis in Bartonella henselae (strain ATCC 49882 / DSM 28221 / CCUG 30454 / Houston 1) (Rochalimaea henselae)

Class: Nucleotide-sugar biosynthesis

Sub-pathway: N-acetyl-alpha-D-glucosamine 1-phosphate from alpha-D-glucosamine 6-phosphate (route II)
Step 2 of 2: Bifunctional protein GlmU, gene glmU (BH09930), UniProt Q6G321, EC 2.7.7.23, 2.3.1.157
  alpha-D-glucosamine 1-phosphate + acetyl-CoA = N-acetyl-alpha-D-glucosamine 1-phosphate + CoA + H(+) [RHEA:13725]
  N-acetyl-alpha-D-glucosamine 1-phosphate + UTP + H(+) = UDP-N-acetyl-alpha-D-glucosamine + diphosphate [RHEA:13509]
  Cofactors: Mg(2+)
  Location: Cytoplasm
  Function: Catalyzes the last two sequential reactions in the de novo biosynthetic pathway for UDP-N-acetylglucosamine (UDP-GlcNAc). The C-terminal domain catalyzes the transfer of acetyl group from acetyl coenzyme A to glucosamine-1-phosphate (GlcN-1-P) to produce N-acetylglucosamine-1-phosphate (GlcNAc-1-P), which is converted into UDP-GlcNAc by the transfer of uridine 5-monophosphate (from uridine 5-triphosphate), a reaction catalyzed by the N-terminal domain.
  Evidence for the pathway: by sequence model

Sub-pathway: UDP-N-acetyl-alpha-D-glucosamine from N-acetyl-alpha-D-glucosamine 1-phosphate
Step 1 of 1: Bifunctional protein GlmU, gene glmU (BH09930), UniProt Q6G321, EC 2.7.7.23, 2.3.1.157
  alpha-D-glucosamine 1-phosphate + acetyl-CoA = N-acetyl-alpha-D-glucosamine 1-phosphate + CoA + H(+) [RHEA:13725]
  N-acetyl-alpha-D-glucosamine 1-phosphate + UTP + H(+) = UDP-N-acetyl-alpha-D-glucosamine + diphosphate [RHEA:13509]
  Cofactors: Mg(2+)
  Location: Cytoplasm
  Evidence for the pathway: by sequence model
